Rpl37a: innate immunity interactions
Curated in InnateDB. Organism: Mus musculus.

- Eed interacts with Rpl37a (physical association). coimmunoprecipitation, stem cell, embryo, PMID 24457600; affinity chromatography technology, PMID 24457600